Reaction: PMF [side 1] + keto-D-fructuronate [side 1] = PMF [side 2] + keto-D-fructuronate [side 2]
Mass and charge balanced. Transport between compartments.
Compounds:
- PMF (MNXM01; mnx:PMF), H, charge 1, SMILES [H+]
- keto-D-fructuronate (MNXM731184; chebi:59881), C6H9O7, charge -1, SMILES O=C([O-])[C@@H](O)[C@@H](O)[C@H](O)C(=O)CO

The same reaction in each source database:
- MetaCyc: D-fructuronate [outside] + H+ [outside] <=> D-fructuronate [inside] + H+ [inside]
- ModelSEED: H+ [outside] + FRUCTURONATE [outside] = H+ [inside] + FRUCTURONATE [inside]

Names: fructuronate:proton symport; Transport of D-fructuronate; TRANS-RXN-81.cp

Source identifiers: MetaCyc TRANS-RXN-81, ModelSEED rxn29102
MetaNetX MNXR153610
